NAD(+) biosynthesis in Escherichia coli O45:K1 (strain S88 / ExPEC)

Class: Cofactor biosynthesis

Sub-pathway: nicotinate D-ribonucleotide from nicotinate
Step 1 of 1: Nicotinate phosphoribosyltransferase, gene pncB (ECS88_0959), UniProt B7MHP0, EC 6.3.4.21
  5-phospho-alpha-D-ribose 1-diphosphate + nicotinate + ATP + H2O = nicotinate beta-D-ribonucleotide + ADP + phosphate + diphosphate [RHEA:36163]
  Evidence for the pathway: by sequence model

Sub-pathway: deamido-NAD(+) from nicotinate D-ribonucleotide
Step 1 of 1: Probable nicotinate-nucleotide adenylyltransferase, gene nadD (ECS88_0681), UniProt B7MFR2, EC 2.7.7.18
  nicotinate beta-D-ribonucleotide + ATP + H(+) = deamido-NAD(+) + diphosphate [RHEA:22860]
  Evidence for the pathway: by sequence model

Sub-pathway: NAD(+) from deamido-NAD(+) (ammonia route)
Step 1 of 1: NH(3)-dependent NAD(+) synthetase, gene nadE (ECS88_1792), UniProt B7MAV1, EC 6.3.1.5
  deamido-NAD(+) + NH4(+) + ATP = AMP + diphosphate + NAD(+) + H(+) [RHEA:21188]
  Evidence for the pathway: by sequence model

Sub-pathway: quinolinate from iminoaspartate
Step 1 of 1: Quinolinate synthase, gene nadA (ECS88_0766), UniProt B7MGK7, EC 2.5.1.72
  iminosuccinate + dihydroxyacetone phosphate => quinolinate + phosphate + 2 H2O + H(+) [RHEA:25888]
  Cofactors: [4Fe-4S] cluster
  Location: Cytoplasm
  Evidence for the pathway: by sequence model
